Left side:
- a glycerophospholipid [1,2-diacyl-sn-glycero-3-phospholipid] (inside): CHEBI:136912; formula C5H5O8PR3, charge -1; SMILES [1*]C(=O)OC[C@H](COP(=O)([O-])O[3*])OC([2*])=O
- ATP [ATP(4−)]: CHEBI:30616; formula C10H12N5O13P3, charge -4; SMILES Nc1ncnc2c1ncn2[C@@H]1O[C@H](COP(=O)([O-])OP(=O)([O-])OP(=O)([O-])[O-])[C@@H](O)[C@H]1O
- H2O [water]: CHEBI:15377; formula H2O, charge 0; SMILES O
Right side:
- a glycerophospholipid [1,2-diacyl-sn-glycero-3-phospholipid] (outside): CHEBI:136912; formula C5H5O8PR3, charge -1; SMILES [1*]C(=O)OC[C@H](COP(=O)([O-])O[3*])OC([2*])=O
- ADP [ADP(3−)]: CHEBI:456216; formula C10H12N5O10P2, charge -3; SMILES Nc1ncnc2c1ncn2[C@@H]1O[C@H](COP(=O)([O-])OP(=O)([O-])[O-])[C@@H](O)[C@H]1O
- phosphate [hydrogenphosphate]: CHEBI:43474; formula HO4P, charge -2; SMILES O=P([O-])([O-])O
- H(+) [hydron]: CHEBI:15378; formula H, charge 1; SMILES [H+]
Reaction SMILES (left to right): [1*]C(=O)OC[C@H](COP(=O)([O-])O[3*])OC([2*])=O.NC1=NC=NC2=C1N=CN2[C@@H]1O[C@H](COP(=O)([O-])OP(=O)([O-])OP(=O)([O-])[O-])[C@@H](O)[C@H]1O.[H]O[H]>>[1*]C(=O)OC[C@H](COP(=O)([O-])O[3*])OC([2*])=O.NC1=NC=NC2=C1N=CN2[C@@H]1O[C@H](COP(=O)([O-])OP(=O)([O-])[O-])[C@@H](O)[C@H]1O.O=P([O-])([O-])O.[H+]
Status: approved, transport across a membrane, chemically balanced.

These participants make up RHEA:63320: a glycerophospholipid(in) + ATP + H2O = a glycerophospholipid(out) + ADP + phosphate + H(+)
General form of 2 reaction(s):
- a 1,2-diacyl-sn-glycero-3-phosphoethanolamine(in) + ATP + H2O = a 1,2-diacyl-sn-glycero-3-phosphoethanolamine(out) + ADP + phosphate + H(+) (RHEA:36439)
- a 1,2-diacyl-sn-glycero-3-phosphocholine(in) + ATP + H2O = a 1,2-diacyl-sn-glycero-3-phosphocholine(out) + ADP + phosphate + H(+) (RHEA:66272)
